Organism: Thermus thermophilus (strain ATCC 27634 / DSM 579 / HB8)

Sub-pathway: L-histidine from 5-phospho-alpha-D-ribose 1-diphosphate
Step 1 of 9: ATP phosphoribosyltransferase, gene hisG (TTHA0128), UniProt Q5SM15, EC 2.4.2.17
  1-(5-phospho-beta-D-ribosyl)-ATP + diphosphate = 5-phospho-alpha-D-ribose 1-diphosphate + ATP [RHEA:18473]
  Location: Cytoplasm
  Evidence for the pathway: by sequence model
Step 1 of 9: ATP phosphoribosyltransferase regulatory subunit, gene hisZ (TTHA0129), UniProt Q5SM14
  Location: Cytoplasm
  Function: Required for the first step of histidine biosynthesis. May allow the feedback regulation of ATP phosphoribosyltransferase activity by histidine.
  Evidence for the pathway: by sequence model
Step 4 of 9: 1-(5-phosphoribosyl)-5-[(5-phosphoribosylamino)methylideneamino] imidazole-4-carboxamide isomerase, gene hisA (TTHA1165), UniProt Q5SJ49, EC 5.3.1.16
  1-(5-phospho-beta-D-ribosyl)-5-[(5-phospho-beta-D-ribosylamino)methylideneamino]imidazole-4-carboxamide = 5-[(5-phospho-1-deoxy-D-ribulos-1-ylimino)methylamino]-1-(5-phospho-beta-D-ribosyl)imidazole-4-carboxamide [RHEA:15469]
  Location: Cytoplasm
  Evidence for the pathway: by sequence model
Step 5 of 9: Imidazole glycerol phosphate synthase subunit HisF, gene hisF (TTHA1444), UniProt Q7SIB9, EC 4.3.2.10
  5-[(5-phospho-1-deoxy-D-ribulos-1-ylimino)methylamino]-1-(5-phospho-beta-D-ribosyl)imidazole-4-carboxamide + L-glutamine = D-erythro-1-(imidazol-4-yl)glycerol 3-phosphate + 5-amino-1-(5-phospho-beta-D-ribosyl)imidazole-4-carboxamide + L-glutamate + H(+) [RHEA:24793]
  Location: Cytoplasm
  Function: IGPS catalyzes the conversion of PRFAR and glutamine to IGP, AICAR and glutamate. The HisF subunit catalyzes the cyclization activity that produces IGP and AICAR from PRFAR using the ammonia provided by the HisH subunit.
  Evidence for the pathway: by sequence model
Step 5 of 9: Imidazole glycerol phosphate synthase subunit HisH, gene hisH (TTHA0430), UniProt Q7SIC0, EC 4.3.2.10, 3.5.1.2
  5-[(5-phospho-1-deoxy-D-ribulos-1-ylimino)methylamino]-1-(5-phospho-beta-D-ribosyl)imidazole-4-carboxamide + L-glutamine = D-erythro-1-(imidazol-4-yl)glycerol 3-phosphate + 5-amino-1-(5-phospho-beta-D-ribosyl)imidazole-4-carboxamide + L-glutamate + H(+) [RHEA:24793]
  L-glutamine + H2O = L-glutamate + NH4(+) [RHEA:15889]
  Location: Cytoplasm
Step 6 of 9: Imidazoleglycerol-phosphate dehydratase, gene hisB (TTHA0429), UniProt Q5SL64, EC 4.2.1.19
  D-erythro-1-(imidazol-4-yl)glycerol 3-phosphate = 3-(imidazol-4-yl)-2-oxopropyl phosphate + H2O [RHEA:11040]
  Location: Cytoplasm
  Evidence for the pathway: by sequence model
Step 9 of 9: Histidinol dehydrogenase, gene hisD (TTHA0722), UniProt Q5SKC1, EC 1.1.1.23
  L-histidinol + 2 NAD(+) + H2O = L-histidine + 2 NADH + 3 H(+) [RHEA:20641]
  Cofactors: Zn(2+)
  Evidence for the pathway: by sequence model

Pathway: L-histidine biosynthesis (amino-acid biosynthesis) in Thermus thermophilus (strain ATCC 27634 / DSM 579 / HB8).
